# PR:000035736

Organism: Homo sapiens
Source: iPTMnet

Substrates (phosphorylation sites) (1):
- IKBKB (inhibitor of nuclear factor kappa B kinase subunit beta): S177 (PRO); S181 (PRO)
